Relations of Homo sapiens CNN1 in Comparative Toxicogenomics Database, through Pathway Commons
Pathway Commons computed the links between genes from records about chemicals. Many just mean that two genes share a chemical or a treatment in the cited papers.

CNN1 has its expression controlled by INS [PMID 28628672]; TGFB1 [PMID 18607632].
CNN1 is affected by 2,3,7,8-tetrachlorodibenzodioxine [PMID 11489354, 33387578, 34747641]; 3-isobutyl-1-methyl-7H-xanthine [PMID 28628672]; 4,4'-sulfonyldiphenol [PMID 31601247]; 5-aza-2'-deoxycytidine [PMID 23300844]; CGP 52608 [PMID 28238834]; CH-223191 [PMID 28655636]; Dasatinib [PMID 20579391]; L-ascorbic acid [PMID 18607632]; N(alpha)-methyl-L-tryptophan [PMID 31054353]; Resveratrol [PMID 23557933]; SB 203580 [PMID 21712382]; Vitamin E [PMID 19244175]; aflatoxin B1 [PMID 27153756]; aldehyde [PMID 25014914]; all-trans-retinoic acid [PMID 17069765]; benzo[a]pyrene [PMID 22228805, 26238291, 27901495]; benzo[a]pyrene diol epoxide I [PMID 20382639, 26238291]; bis(2-ethylhexyl) phthalate [PMID 31163220]; bisphenol A [PMID 18180321, 25181051, 27685785, 30951980, 32145629, 33670352 and 1 more]; butanal [PMID 26079696]; cadmium atom [PMID 21694771, 35301059]; carbamazepine [PMID 25979313]; cisplatin [PMID 23300844]; copper(II) sulfate [PMID 19549813]; cyclosporin A [PMID 27989131].
CNN1 is affected by dexamethasone [PMID 28628672]; doxorubicin [PMID 29385562, 29803840]; entinostat [PMID 27188386]; fulvestrant [PMID 31601247]; genistein [PMID 20884965]; hydrogen peroxide [PMID 21179406]; indometacin [PMID 28628672]; leflunomide [PMID 28988120]; methylarsonous acid [PMID 24625837]; methylmercury chloride [PMID 28001369]; nickel atom [PMID 25583101]; nickel sulfate [PMID 22714537]; niclosamide [PMID 36318118]; paracetamol [PMID 26690555]; pentanal [PMID 26079696]; phenobarbital [PMID 19084549]; phorbol 13-acetate 12-myristate [PMID 15380616]; poly(ethylene glycol) [PMID 24888373]; progesterone [PMID 21795739]; propanal [PMID 26079696]; silicon dioxide [PMID 23806026, 25895662]; sunitinib [PMID 31533062]; testosterone [PMID 33359661]; triadimefon [PMID 26705709]; trichostatin A [PMID 28542535].
CNN1 is affected by triclosan [PMID 30510588]; triphenyl phosphate [PMID 28934090]; valproic acid [PMID 25979313, 29154799].
CNN1 is in a complex with RORA.